L-tryptophan biosynthesis in Escherichia coli O8 (strain IAI1)

Class: Amino-acid biosynthesis

Sub-pathway: L-tryptophan from chorismate
Step 5 of 5: Tryptophan synthase alpha chain, gene trpA (ECIAI1_1280), UniProt B7LY16, EC 4.2.1.20
  (1S,2R)-1-C-(indol-3-yl)glycerol 3-phosphate + L-serine = D-glyceraldehyde 3-phosphate + L-tryptophan + H2O [RHEA:10532]
  Function: The alpha subunit is responsible for the aldol cleavage of indoleglycerol phosphate to indole and glyceraldehyde 3-phosphate.
  Evidence for the pathway: by sequence model
Step 5 of 5: Tryptophan synthase beta chain, gene trpB (ECIAI1_1281), UniProt B7LY17, EC 4.2.1.20
  (1S,2R)-1-C-(indol-3-yl)glycerol 3-phosphate + L-serine = D-glyceraldehyde 3-phosphate + L-tryptophan + H2O [RHEA:10532]
  Cofactors: pyridoxal 5'-phosphate
  Evidence for the pathway: by sequence model
